Tescalcin (gene TESC, UniProt Q96BS2, HMDBP08051, locus 12q24.22); also called CHP3, Calcineurin B homologous protein 3, TSC

Organism: Homo sapiens
Location: Cytoplasm
General function: Involved in calcium ion binding
Specific function: Essential for the coupling of ERK cascade activation with the expression of ETS family genes in megakaryocytic differentiation

Associated metabolites:
Calcium; Sodium

Gene Ontology:
Function: cation binding; calcium ion binding; binding; metal ion binding; ion binding

References:
PMID 14702039, PMID 15489334, PMID 16541075, PMID 11696366, PMID 12809501, PMID 17717601, PMID 18321853